UH 301
Columbidae, Comparative Toxicogenomics Database, MeSH C064282

Interactions in context:
- UH 301 inhibits the reaction [flesinoxan binds to and results in increased activity of HTR1A protein] (PMID 9163561)
